Cyclin Dependent Kinase-1 (CDK-1) Inhibition as a Novel Therapeutic Strategy against Pancreatic Ductal Adenocarcinoma (PDAC)
Cyclin Dependent Kinase-1 (CDK-1) Inhibition as a Novel Therapeutic Strategy against Pancreatic Ductal Adenocarcinoma (PDAC). Rosa Wijnen, et al. Cancers (Basel). 2021 Sep;13(17):4389. PMC8430873, F3

Role of CDK1 in apoptosis induction during the G2 and M phase. During the G2 phase, CDK1 inhibition leads to a decrease in anti-apoptotic proteins and an increase in pro-apoptotic proteins, stimulating the intrinsic apoptotic pathway. Furthermore, lack of CDK1 activity induces G2/M phase cell cycle arrest, which can also lead to apoptosis. During the M phase, CDK1 activity phosphorylates anti-apoptotic proteins in low amounts, inactivating them. In the situation of mitotic arrest, this phosphorylation is sustained, reaching high enough levels of inactivated anti-apoptotic proteins to induce apoptosis.

Candidate Homo sapiens genes, from OCR of the figure and alias matching: CDK1, BAD, BAX
Candidate Mus musculus genes, from OCR of the figure and alias matching: Cdk1, Bad, Bax
